DGCR8: pathway-derived functional interactions
Reactome functional interaction network. Organism: Homo sapiens.

DGCR8 is acted on by [expression control] BCL3, BCLAF1, MYC, SIRT6, TAF1.
DGCR8 is functionally linked, without direction, to [same complex, shared input] MECP2, TP53.
DGCR8 is functionally linked, without direction, to [same complex] DDX5, DROSHA.